One subsystem of OptFlux repository model iMG746, a genome-scale metabolic model of an organism that the file does not name: 6 reactions and 5 genes.

1. L-Cysteate syntahse
   H + O-Phospho-L-serine + Sulfite -> Phosphate + L-Cysteate  (cytoplasm)
   Genes: Mbar_A3541

2. L-Cysteate:2-oxoglutarate aminotransferase, EC 2.6.1.1
   2-Oxoglutarate + L-Cysteate <-> 3-Sulfopyruvate + L-Glutamate  (cytoplasm)
   Genes: Mbar_A1546 or Mbar_A2083 or Mbar_A3113

3. sulfopyruvate decarboxylase, EC 4.1.1.79
   3-Sulfopyruvate + H -> 2-sulfoacetaldehyde + CO2  (cytoplasm)
   Genes: Mbar_A3542

4. sulfomethyl thiazolidine synthase
   2-sulfoacetaldehyde + L-Cysteine <-> 2-sulfomethyl-thiazolidine-4-carboxylic-acid + H2O  (cytoplasm)

5. sulfoethylcysteine synthase
   2-sulfomethyl-thiazolidine-4-carboxylic-acid + H + Nicotinamide-adenine-dinucleotide--reduced -> Nicotinamide-adenine-dinucleotide + sulfoethylcysteine  (cytoplasm)

6. coenzyme M synthase
   H2O + sulfoethylcysteine -> coenzyme-m + Ammonium + Pyruvate  (cytoplasm)

Subsystem: Coenzyme M Biosynthesis